Ether
Rattus norvegicus, Comparative Toxicogenomics Database, MeSH D004986

Ether results in increased expression of mRNA:
- Itgae, Obp3, Slc13a3 (PMID 28717108)

Ether results in increased secretion of protein:
- Pomc (PMID 2846107)

Interactions in context:
- [Ether co-treated with Acetic Acid] results in increased activity of MAPK1 protein (PMID 12951195)
- [Ether co-treated with Acetic Acid] results in increased expression of MAPK1 protein modified form (PMID 15791581)
- [Ether co-treated with Acetic Acid] results in increased phosphorylation of and results in increased activity of MAPK1 protein (PMID 15791581)
- [Ether co-treated with Acetic Acid] results in increased activity of MAPK3 protein (PMID 12951195)
- [Ether co-treated with Acetic Acid] results in increased expression of MAPK3 protein modified form (PMID 15791581)
- [Ether co-treated with Acetic Acid] results in increased phosphorylation of and results in increased activity of MAPK3 protein (PMID 15791581)
